Influence of PM10 exposure on coagulation
Extracellular vesicle-packaged miRNA release after short-term exposure to particulate matter is associated with increased coagulation. Laura Pergoli, et al. Part Fibre Toxicol. 2017;14:32. PMC5594543, F4

Influence of PM10 exposure on coagulation. a Investigation of whether the five validated miRNAs mediate the association between PM10 concentration (y-axis) and fibrinogen level (x-axis). β, coefficient of the independent variable when regressing the mediator on the independent variable; γ, coefficient of the mediator when regressing the dependent variable on both the independent variable and the mediator. An indirect effect (IE) represents the “mediated effect” through the five validated miRNAs. Estimates correspond to 10-μg/m3 increase in PM10 concentration. Results from regression models were adjusted for age, sex, BMI, smoking status, and apparent temperature. b Coagulation cascade. For each gene reported in the pathway, the possible regulatory role of each miRNA is reported

Candidate Homo sapiens genes, from OCR of the figure and alias matching: F12, PLG, F2, PC, CPB2
Candidate Mus musculus genes, from OCR of the figure and alias matching: F12, Plg, Ie, Ve, F2, pc, Hc2, Cpb2
